Sodium Fluoride (part 1 of 3)
Rattus norvegicus, Comparative Toxicogenomics Database, MeSH D012969

Sodium Fluoride results in increased expression of mRNA:
- Aldh1a1, Amelx, Ap1s2, Areg, Bmal2, Ca5b, Cdkn1c, Cdo1, Cga, Chst1, Crnn, Dsg3, Dspp, Ehf, Fads2b, Fbxo16, Fdcsp, Fhip1a, Il36g, Impa2, Klk10, Klk12, Nxnl2, Oas1a, Ociad2, Pof1b, Ppp2r2b, Sdr42e1, Sema3d, Shisa3, Slc26a4, Slc5a8, Slc6a15, Tgm1, Tmprss11b, Vit, Zc3hav1l (PMID 27257137)
- Ddit3, Ern1, Hspa5, Il1b, Nos2, Ptgs2, Tnf (PMID 23707774)
- Alpl, Col1a1, Ctnnb1, Runx2, Sparc (PMID 24300170)
- Acta2, Rela, Tgfb1, Vim (PMID 29758312)
- Nfatc1, Nfkb1, Tnfrsf11a, Traf6 (PMID 36456742)
- ACE1, Agtr1a, Scnn1a (PMID 37105417)
- Atg5, Atg7, Map1lc3a (PMID 24296261)
- Gli1, Shh, Smo (PMID 24388991)
- Hmox1, Mapk8, Nqo1 (PMID 30633982)
- Casp3, Casp9 (PMID 19009284)
- Clu, Havcr1 (PMID 23933529)
- Atf6 (PMID 35413380)
- Bax (PMID 27871895)
- Eif2ak3 (PMID 25132241)
- Esr1 (PMID 29323457)
- Hrk (PMID 35172196)
- Nfe2l2 (PMID 36736877)
- Tnfsf11 (PMID 17190191)
- Tp53 (PMID 39613240)

Sodium Fluoride results in increased expression of protein:
- Alb, Apoa1, Bgn, Ckb, Col1a1, Col6a2, Dcn, Dpt, Fasn, Fmod, Hapln1, Hspd1, Lmna, Lum, Mmp8, Ngp, Prelp, Prg2, Septin6, Serpinf1, Serpinh1 (PMID 29653260)
- Ccl2, Ccl3, Il1a, Il4, Tgfb1, Tgfb2 (PMID 37121298)
- B2m, Clu, Cst3, Havcr1, Spp1 (PMID 23933529)
- Fshb, Hmox1, Lhb, Nqo1 (PMID 30633982)
- Il1b, Itgam, Trem2, Tyrobp (PMID 30273629)
- Nfatc1, Tnfrsf11a, Tnfsf11, Traf6 (PMID 36456742)
- ACE1, Agtr1a, Scnn1a (PMID 37105417)
- Esr1, Lhcgr, Pgr (PMID 24071475)
- Gli1, Shh, Smo (PMID 24388991)
- Il2, Il6, Tnf (PMID 24384758)
- Atg5, Map1lc3a (PMID 24296261)
- Bax, Ddit3 (PMID 18696052)
- Becn1, Map1lc3b (PMID 35413380)
- Ern1, Hspa5 (PMID 23707774)
- Mapk1, Mapk3 (PMID 19900517)
- Nox4, Parp1 (PMID 29758312)
- Amelx (PMID 27257137)
- Bdnf (PMID 30130557)
- Hrk (PMID 35172196)
- Runx2 (PMID 24300170)
- Stk3 (PMID 36736877)

Sodium Fluoride results in decreased expression of mRNA:
- Best3, Ca6, Cadm2, Calb1, Cck, CCL13, Ccl3, Ccl4, Ccr2, Cd300c, Cd86, Cldn10, Colgalt2, Dab1, Dpp4, Egr2, Fabp3, Gpha2, Gpr155, Gsta3l1, Gsta4, Id2, Klk4, Krt42, Mmp12, Nmnat2, Olr1, Pcp4, Pgf, Qpct, Serpinb12, Slc24a4, Slc4a7, Slc7a11, Smoc2, Tnn, Wnt7a (PMID 27257137)
- Ager, Hmox1, Nfe2l2 (PMID 29758312)
- Keap1, Map2k5, Mapk7 (PMID 36736877)
- Gstm1, Sod2 (PMID 28089781)
- Ace2 (PMID 37105417)
- Atf4 (PMID 25132241)
- Bcl2 (PMID 27871895)
- Bdnf (PMID 39613240)
- Col1a1 (PMID 21093551)
- S100g (PMID 29323457)
- Sost (PMID 29447955)
- Tnfrsf11b (PMID 17190191)

Sodium Fluoride results in decreased expression of protein:
- Actn2, Ass1, Atp2a1, Atp5pb, Calr, Casq1, Ckm, Eno3, Fgg, Fhl1, Got2, Hp, Hpx, Ldha, Mdh2, Myh7, Myl1, Myl3, Pgk1, Ppia, Prss29, Pygm, Pzp2, Rpl24, Rps15a, Rps3a, Serpinb1a, Slc25a4, Vdac1, Vdac2 (PMID 29653260)
- Creb1, Mapk1, Mapk3 (PMID 28099871)
- Dlg4, Ntrk2, Syp (PMID 30130557)
- Ace2, Ren (PMID 37105417)
- Chrna4, Chrna7 (PMID 19900517)
- Gria2, Grin2b (PMID 30273629)
- Gstk1, Sod1 (PMID 28089781)
- Bcl2 (PMID 29758312)
- Fshr (PMID 24071475)
- Mtor (PMID 35413380)
- Pcna (PMID 34536393)

Sodium Fluoride results in increased expression of:
- Mir101a, Mir101-2, MIR125B, Mir141, Mir142, Mir148b, Mir152, Mir16-2, Mir17, Mir181c, Mir195, Mir19a, MIR19B, Mir200a, Mir203-1, Mir205, Mir20a, Mir20b, Mir27a, Mir27b, Mir29a, MIR29B, Mir29c, Mir30a, Mir30b, Mir30e, Mir322, Mir327, Mir34c, Mir351, Mir429, Mir448, Mir449a, Mir497, Mir93 (PMID 37121298)

Sodium Fluoride affects the expression of mRNA:
- Alpl, Atf6, Bglap, Ddit3, Hspa5, Nfe2l2, Runx2, Sp7, Tnfsf11, Xbp1 (PMID 25132241)
- Mbp (PMID 22954530)

Sodium Fluoride results in increased phosphorylation of protein:
- Map2k1, Map2k2, Mapk1, Mapk3 (PMID 19900517)
- Akt1, Gsk3b (PMID 24300170)
- Jun, Mapk8 (PMID 35172196)
- Eif2a (PMID 18696052)
- Ern1 (PMID 30633982)

Sodium Fluoride results in decreased activity of protein:
- Ache, Cat (PMID 27840156)
- Akt1 (PMID 35413380)
- Gpt (PMID 36228752)
- Gpx1 (PMID 36736877)
- Pon1 (PMID 24384758)

Sodium Fluoride results in decreased expression of protein modified form:
- Agt (PMID 37105417)
- Xbp1 (PMID 18696052)

Sodium Fluoride results in increased activity of protein:
- Casp3, Casp9 (PMID 18696052)

Sodium Fluoride affects the expression of protein modified form:
- Mapk1, Mapk3 (PMID 28099871)

Sodium Fluoride affects the activity of protein:
- Ache (PMID 36228752)

Sodium Fluoride affects the expression of protein:
- Agt (PMID 37105417)

Sodium Fluoride results in increased cleavage of protein:
- Casp3 (PMID 30633982)

Sodium Fluoride results in increased expression of protein modified form:
- Casp3 (PMID 29758312)

Sodium Fluoride affects the localization of protein:
- Nfe2l2 (PMID 30633982)

Sodium Fluoride results in decreased phosphorylation of protein:
- Rps6kb1 (PMID 34536393)

Sodium Fluoride results in increased splicing of mRNA:
- Xbp1 (PMID 30633982)

Interactions in context:
- [bisphenol A diglycidyl ether co-treated with Hesperidin] inhibits the reaction [[Sodium Fluoride results in increased abundance of Fluorides] which results in increased activity of ACHE protein] (PMID 32627286)
- Clofibrate inhibits the reaction [Sodium Fluoride results in decreased activity of ACHE protein] (PMID 31710167)
- Hesperidin inhibits the reaction [[Sodium Fluoride results in increased abundance of Fluorides] which results in increased activity of ACHE protein] (PMID 32627286)
- Lisinopril inhibits the reaction [Sodium Fluoride results in decreased activity of ACHE protein] (PMID 31710167)
- [[sodium arsenite results in increased abundance of Arsenic] co-treated with [Sodium Fluoride results in increased abundance of Fluorides]] results in decreased activity of ACHE protein (PMID 33609566)
- [Sodium Fluoride results in increased abundance of Fluorides] which results in increased activity of ACHE protein (PMID 32627286)
- Taurine inhibits the reaction [Sodium Fluoride results in decreased activity of ACHE protein] (PMID 27840156)
- protocatechuic acid methyl ester inhibits the reaction [Sodium Fluoride results in increased expression of ACTA2 mRNA] (PMID 29758312)
- protocatechuic acid methyl ester inhibits the reaction [Sodium Fluoride results in decreased expression of AGER mRNA] (PMID 29758312)
- DKK1 protein inhibits the reaction [Sodium Fluoride results in increased phosphorylation of AKT1 protein] (PMID 24300170)
- Hesperidin inhibits the reaction [Sodium Fluoride results in decreased activity of AKT1 protein] (PMID 35413380)
- DKK1 protein inhibits the reaction [Sodium Fluoride results in increased expression of ALPL mRNA] (PMID 24300170)
- [bisphenol A co-treated with Sodium Fluoride] results in decreased expression of AMBN mRNA (PMID 27257137)
- Hesperidin inhibits the reaction [Sodium Fluoride results in increased expression of ATF6 mRNA] (PMID 35413380)
- Sodium Fluoride inhibits the reaction [Gentamicins results in increased expression of B2M protein] (PMID 26779593)
- Hesperidin inhibits the reaction [Sodium Fluoride results in increased expression of BAX mRNA] (PMID 35413380)
- Lycopene inhibits the reaction [Sodium Fluoride results in increased expression of BAX mRNA] (PMID 27871895)
- protocatechuic acid methyl ester inhibits the reaction [Sodium Fluoride results in increased expression of BAX protein] (PMID 29758312)
- Sodium Fluoride affects the reaction [Gentamicins affects the expression of BAX mRNA] (PMID 26779593)
- Hesperidin inhibits the reaction [Sodium Fluoride results in decreased expression of BCL2 mRNA] (PMID 35413380)
- Lycopene inhibits the reaction [Sodium Fluoride results in decreased expression of BCL2 mRNA] (PMID 27871895)
- protocatechuic acid methyl ester inhibits the reaction [Sodium Fluoride results in decreased expression of BCL2 protein] (PMID 29758312)
- Sodium Fluoride affects the reaction [Gentamicins affects the expression of BCL2 mRNA] (PMID 26779593)
- Quercetin inhibits the reaction [Sodium Fluoride results in decreased expression of BDNF mRNA] (PMID 39613240)
- Hesperidin inhibits the reaction [Sodium Fluoride results in increased expression of BECN1 protein] (PMID 35413380)
- [[sodium arsenite results in increased abundance of Arsenic] co-treated with [Sodium Fluoride results in increased abundance of Fluorides]] results in increased expression of BECN1 protein (PMID 31844926)
- [Sodium Fluoride results in increased abundance of Fluorides] which results in increased expression of BECN1 mRNA (PMID 31844926)
- [Sodium Fluoride results in increased abundance of Fluorides] which results in increased expression of BECN1 protein (PMID 31844926)
- Acetylcysteine inhibits the reaction [Sodium Fluoride results in increased cleavage of CASP3 protein] (PMID 30633982)
- Diethylnitrosamine promotes the reaction [[Sodium Fluoride results in increased abundance of Fluorides] which results in increased activity of CASP3 protein] (PMID 30920066)
- Hesperidin inhibits the reaction [Sodium Fluoride results in increased expression of CASP3 mRNA] (PMID 35413380)
- Lycopene inhibits the reaction [Sodium Fluoride results in increased activity of CASP3 protein] (PMID 27871895)
- Lycopene inhibits the reaction [Sodium Fluoride results in increased expression of CASP3 mRNA] (PMID 27871895)
- protocatechuic acid methyl ester inhibits the reaction [Sodium Fluoride results in increased expression of CASP3 protein modified form] (PMID 29758312)
- [Sodium Fluoride co-treated with [sodium arsenate results in increased abundance of Arsenic]] results in increased activity of CASP3 protein (PMID 36947368)
- Sodium Fluoride inhibits the reaction [Gentamicins results in increased expression of CASP3 protein] (PMID 26779593)
- Sodium Fluoride inhibits the reaction [[sodium arsenate results in increased abundance of Arsenic] which results in increased activity of CASP3 protein] (PMID 36947368)
- [Sodium Fluoride results in increased abundance of Fluorides] promotes the reaction [Diethylnitrosamine results in increased activity of CASP3 protein] (PMID 30920066)
- [Sodium Fluoride results in increased abundance of Fluorides] which results in increased activity of CASP3 protein (PMID 30920066)
- Lycopene inhibits the reaction [Sodium Fluoride results in increased expression of CASP9 mRNA] (PMID 27871895)
- Ascorbic Acid inhibits the reaction [Sodium Fluoride results in decreased activity of CAT protein] (PMID 34089294)
- Hesperidin inhibits the reaction [Sodium Fluoride results in decreased activity of CAT protein] (PMID 35413380)
- Plant Extracts inhibits the reaction [Sodium Fluoride results in decreased activity of CAT protein] (PMID 34089294)
- protocatechuic acid methyl ester inhibits the reaction [Sodium Fluoride results in decreased activity of CAT protein] (PMID 29758312)
- [[sodium arsenite results in increased abundance of Arsenic] co-treated with [Sodium Fluoride results in increased abundance of Fluorides]] results in decreased activity of CAT protein (PMID 33609566)
- [Sodium Fluoride results in increased abundance of Fluorides] promotes the reaction [Diethylnitrosamine results in decreased activity of CAT protein] (PMID 30920066)
- [Sodium Fluoride results in increased abundance of Fluorides] which results in decreased activity of CAT protein (PMID 30920066)
- Taurine inhibits the reaction [Sodium Fluoride results in decreased activity of CAT protein] (PMID 27840156)
- Sodium Fluoride inhibits the reaction [Gentamicins results in increased expression of CLU mRNA] (PMID 26779593)
- Sodium Fluoride inhibits the reaction [Gentamicins results in increased expression of CLU protein] (PMID 26779593)
- DKK1 protein inhibits the reaction [Sodium Fluoride results in increased expression of COL1A1 mRNA] (PMID 24300170)
- protocatechuic acid methyl ester inhibits the reaction [Sodium Fluoride results in increased expression of COL1A1 mRNA] (PMID 29758312)
- [Sodium Fluoride co-treated with sodium arsenite] results in decreased expression of CREB1 protein modified form (PMID 28099871)
- Sodium Fluoride inhibits the reaction [Gentamicins results in increased expression of CST3 protein] (PMID 26779593)
- Sodium Fluoride results in increased expression of and affects the localization of CTNNB1 protein (PMID 24300170)
- DKK1 protein inhibits the reaction [Sodium Fluoride results in increased expression of RUNX2 mRNA] (PMID 24300170)
- DKK1 protein inhibits the reaction [Sodium Fluoride results in increased expression of RUNX2 protein] (PMID 24300170)
- DKK1 protein inhibits the reaction [Sodium Fluoride results in increased expression of SPARC mRNA] (PMID 24300170)
- DKK1 protein inhibits the reaction [Sodium Fluoride results in increased phosphorylation of GSK3B protein] (PMID 24300170)
- Hesperidin inhibits the reaction [Sodium Fluoride results in increased expression of EIF2AK3 mRNA] (PMID 35413380)
- Acetylcysteine inhibits the reaction [Sodium Fluoride results in increased expression of ERN1 mRNA] (PMID 30633982)
- Acetylcysteine inhibits the reaction [Sodium Fluoride results in increased phosphorylation of ERN1 protein] (PMID 30633982)
- Hesperidin inhibits the reaction [Sodium Fluoride results in increased expression of ERN1 mRNA] (PMID 35413380)
- Sodium Fluoride inhibits the reaction [Triclosan results in increased expression of ESR1 mRNA] (PMID 29323457)
- Sodium Fluoride inhibits the reaction [Triclosan results in increased expression of ESR1 protein] (PMID 29323457)
- Acetylcysteine inhibits the reaction [Sodium Fluoride results in increased expression of FSHB protein] (PMID 30633982)
- Sodium Fluoride inhibits the reaction [Triclosan results in increased secretion of FSHB protein] (PMID 29323457)
- cyclopamine inhibits the reaction [Sodium Fluoride results in increased expression of GLI1 mRNA] (PMID 24388991)
- cyclopamine inhibits the reaction [Sodium Fluoride results in increased expression of GLI1 protein] (PMID 24388991)
- Diethylnitrosamine promotes the reaction [[Sodium Fluoride results in increased abundance of Fluorides] which results in increased activity of GPT protein] (PMID 30920066)
- [[sodium arsenite results in increased abundance of Arsenic] co-treated with [Sodium Fluoride results in increased abundance of Fluorides]] results in decreased activity of GPT protein (PMID 33609566)
- [Sodium Fluoride results in increased abundance of Fluorides] promotes the reaction [Diethylnitrosamine results in increased activity of GPT protein] (PMID 30920066)
- [Sodium Fluoride results in increased abundance of Fluorides] which results in increased activity of GPT protein (PMID 30920066)
- Sodium Selenite inhibits the reaction [Sodium Fluoride results in decreased activity of GPX1 protein] (PMID 36736877)
- Sodium Fluoride promotes the reaction [sodium arsenite results in decreased expression of GRM5 mRNA] (PMID 24759735)
- Sodium Fluoride promotes the reaction [sodium arsenite results in decreased expression of GRM5 protein] (PMID 24759735)
- Sodium Fluoride inhibits the reaction [Gentamicins results in increased expression of HAVCR1 mRNA] (PMID 26779593)
- Sodium Fluoride inhibits the reaction [Gentamicins results in increased expression of HAVCR1 protein] (PMID 26779593)
- Acetylcysteine inhibits the reaction [Sodium Fluoride results in increased expression of HMOX1 mRNA] (PMID 30633982)
- Acetylcysteine inhibits the reaction [Sodium Fluoride results in increased expression of HMOX1 protein] (PMID 30633982)
- protocatechuic acid methyl ester inhibits the reaction [Sodium Fluoride results in decreased expression of HMOX1 mRNA] (PMID 29758312)
- Sodium Selenite inhibits the reaction [Sodium Fluoride results in increased expression of HMOX1 mRNA] (PMID 36736877)
- Sodium Selenite inhibits the reaction [Sodium Fluoride results in increased expression of HMOX1 protein] (PMID 36736877)
- Acetylcysteine inhibits the reaction [Sodium Fluoride results in increased expression of HSPA5 protein] (PMID 30633982)
- Hesperidin inhibits the reaction [Sodium Fluoride results in increased expression of HSPA5 mRNA] (PMID 35413380)
- protocatechuic acid methyl ester inhibits the reaction [Sodium Fluoride results in increased expression of HSPD1 protein] (PMID 29758312)
- Ascorbic Acid inhibits the reaction [Sodium Fluoride results in increased expression of IL1B protein] (PMID 34089294)
- Hesperidin inhibits the reaction [Sodium Fluoride results in increased expression of IL1B protein] (PMID 35413380)
- Plant Extracts inhibits the reaction [Sodium Fluoride results in increased expression of IL1B protein] (PMID 34089294)
- [Sodium Fluoride results in increased abundance of Fluorides] which results in increased expression of IL1B protein (PMID 30920066)
- [IL1RN protein co-treated with Sodium Fluoride] results in increased phosphorylation of MAPK8 protein (PMID 35172196)
- Ascorbic Acid inhibits the reaction [Sodium Fluoride results in increased expression of IL6 protein] (PMID 34089294)
- Plant Extracts inhibits the reaction [Sodium Fluoride results in increased expression of IL6 protein] (PMID 34089294)
- Sodium Selenite inhibits the reaction [Sodium Fluoride results in decreased expression of KEAP1 mRNA] (PMID 36736877)
- Acetylcysteine inhibits the reaction [Sodium Fluoride results in increased expression of LHB protein] (PMID 30633982)
- Sodium Fluoride inhibits the reaction [Triclosan results in increased secretion of LHB protein] (PMID 29323457)
- Sodium Fluoride inhibits the reaction [Gentamicins results in increased expression of LRP2 protein] (PMID 26779593)
- Hesperidin inhibits the reaction [Sodium Fluoride results in increased expression of MAP1LC3A protein] (PMID 35413380)
- Hesperidin inhibits the reaction [Sodium Fluoride results in increased expression of MAP1LC3B protein] (PMID 35413380)
- [[sodium arsenite results in increased abundance of Arsenic] co-treated with [Sodium Fluoride results in increased abundance of Fluorides]] results in increased expression of MAP1LC3B mRNA (PMID 31844926)
- [Sodium Fluoride results in increased abundance of Fluorides] which results in increased expression of MAP1LC3B mRNA (PMID 31844926)
- Acetylcysteine inhibits the reaction [Sodium Fluoride results in increased expression of MAPK8 mRNA] (PMID 30633982)
- Diethylnitrosamine promotes the reaction [[Sodium Fluoride results in increased abundance of Fluorides] which results in increased activity of MPO protein] (PMID 30920066)
- [Sodium Fluoride results in increased abundance of Fluorides] promotes the reaction [Diethylnitrosamine results in increased activity of MPO protein] (PMID 30920066)
- [Sodium Fluoride results in increased abundance of Fluorides] which results in increased activity of MPO protein (PMID 30920066)
- Hesperidin inhibits the reaction [Sodium Fluoride results in decreased expression of MTOR protein] (PMID 35413380)
- sodium arsenite affects the reaction [Sodium Fluoride results in increased expression of NFATC1 mRNA] (PMID 36456742)
- sodium arsenite inhibits the reaction [Sodium Fluoride results in increased expression of NFATC1 mRNA] (PMID 36456742)
- sodium arsenite inhibits the reaction [Sodium Fluoride results in increased expression of NFATC1 protein] (PMID 36456742)
- Acetylcysteine inhibits the reaction [Sodium Fluoride affects the localization of NFE2L2 protein] (PMID 30633982)
- Acetylcysteine inhibits the reaction [Sodium Fluoride results in decreased expression of NFE2L2 mRNA] (PMID 30633982)
- protocatechuic acid methyl ester inhibits the reaction [Sodium Fluoride results in decreased expression of NFE2L2 mRNA] (PMID 29758312)
- Sodium Fluoride promotes the reaction [Acetylcysteine affects the localization of NFE2L2 protein] (PMID 30633982)
- Sodium Fluoride results in increased expression of and results in increased localization of NFE2L2 protein (PMID 36736877)
- Sodium Selenite inhibits the reaction [Sodium Fluoride results in increased expression of and results in increased localization of NFE2L2 protein] (PMID 36736877)
- Sodium Selenite inhibits the reaction [Sodium Fluoride results in increased expression of NFE2L2 mRNA] (PMID 36736877)
- Sodium Selenite inhibits the reaction [Sodium Fluoride results in increased expression of NFE2L2 protein] (PMID 36736877)
- sodium arsenite inhibits the reaction [Sodium Fluoride results in increased expression of NFKB1 mRNA] (PMID 36456742)
- protocatechuic acid methyl ester inhibits the reaction [Sodium Fluoride results in increased expression of NOX4 protein] (PMID 29758312)
- [Acetylcysteine co-treated with Sodium Fluoride] results in increased expression of NQO1 mRNA (PMID 30633982)
- Acetylcysteine promotes the reaction [Sodium Fluoride results in increased expression of NQO1 protein] (PMID 30633982)
- Sodium Selenite inhibits the reaction [Sodium Fluoride results in increased expression of NQO1 mRNA] (PMID 36736877)
- Sodium Selenite inhibits the reaction [Sodium Fluoride results in increased expression of NQO1 protein] (PMID 36736877)
- protocatechuic acid methyl ester inhibits the reaction [Sodium Fluoride results in increased expression of PARP1 protein] (PMID 29758312)
- [Sodium Fluoride results in increased abundance of Fluorides] which results in decreased expression of PTGS1 mRNA (PMID 31175943)
- protocatechuic acid methyl ester inhibits the reaction [Sodium Fluoride results in increased expression of PTGS2 mRNA] (PMID 29758312)
- [Sodium Fluoride results in increased abundance of Fluorides] which results in decreased expression of PTGS2 mRNA (PMID 31175943)
- PTH protein affects the reaction [Sodium Fluoride results in increased expression of TNFSF11 mRNA] (PMID 29447955)
- PTH protein inhibits the reaction [Sodium Fluoride results in decreased expression of SOST mRNA] (PMID 29447955)
- PTH protein promotes the reaction [Sodium Fluoride results in increased expression of WNT10B mRNA] (PMID 29447955)
- [PTH protein results in increased susceptibility to Sodium Fluoride] which results in decreased expression of PTH1R mRNA (PMID 29447955)
- protocatechuic acid methyl ester inhibits the reaction [Sodium Fluoride results in increased expression of RELA mRNA] (PMID 29758312)
- Sodium Fluoride results in increased expression of and affects the localization of RELA protein (PMID 23707774)
- [Sodium Fluoride results in increased abundance of Fluorides] which results in increased expression of RUNX2 protein (PMID 39012504)
- Sodium Fluoride inhibits the reaction [Triclosan results in increased expression of S100G mRNA] (PMID 29323457)
- cyclopamine inhibits the reaction [Sodium Fluoride results in increased expression of SHH mRNA] (PMID 24388991)
- cyclopamine inhibits the reaction [Sodium Fluoride results in increased expression of SHH protein] (PMID 24388991)
- Sodium Fluoride results in increased phosphorylation of and results in increased expression of SIRT1 protein (PMID 24296261)
- [Sodium Fluoride results in increased abundance of Fluorides] which results in increased expression of SIRT3 protein (PMID 39012504)
- cyclopamine inhibits the reaction [Sodium Fluoride results in increased expression of SMO mRNA] (PMID 24388991)
- cyclopamine inhibits the reaction [Sodium Fluoride results in increased expression of SMO protein] (PMID 24388991)
- [Sodium Fluoride results in increased abundance of Fluorides] which results in increased expression of SOD2 protein (PMID 39012504)
- Sodium Fluoride inhibits the reaction [Gentamicins results in increased expression of SPP1 mRNA] (PMID 26779593)
- Sodium Fluoride inhibits the reaction [Gentamicins results in increased expression of SPP1 protein] (PMID 26779593)
- [[sodium arsenite results in increased abundance of Arsenic] co-treated with [Sodium Fluoride results in increased abundance of Fluorides]] results in increased expression of SQSTM1 mRNA (PMID 31844926)
- [[sodium arsenite results in increased abundance of Arsenic] co-treated with [Sodium Fluoride results in increased abundance of Fluorides]] results in increased expression of SQSTM1 protein (PMID 31844926)
- [Sodium Fluoride results in increased abundance of Fluorides] which results in increased expression of SQSTM1 mRNA (PMID 31844926)
- [Sodium Fluoride results in increased abundance of Fluorides] which results in increased expression of SQSTM1 protein (PMID 31844926)
- Sodium Selenite inhibits the reaction [Sodium Fluoride results in increased expression of STK3 protein] (PMID 36736877)
- [Sodium Fluoride co-treated with Sodium Selenite] affects the expression of STK4 protein (PMID 36736877)
- protocatechuic acid methyl ester inhibits the reaction [Sodium Fluoride results in increased expression of TGFB1 mRNA] (PMID 29758312)
- Ascorbic Acid inhibits the reaction [Sodium Fluoride results in increased expression of TNF protein] (PMID 34089294)
- Hesperidin inhibits the reaction [Sodium Fluoride results in increased expression of TNF protein] (PMID 35413380)
- Plant Extracts inhibits the reaction [Sodium Fluoride results in increased expression of TNF protein] (PMID 34089294)
- [Sodium Fluoride results in increased abundance of Fluorides] which results in increased expression of TNF protein (PMID 30920066)
- sodium arsenite inhibits the reaction [Sodium Fluoride results in increased expression of TNFRSF11A mRNA] (PMID 36456742)
- sodium arsenite inhibits the reaction [Sodium Fluoride results in increased expression of TNFRSF11A protein] (PMID 36456742)
- [sodium arsenate co-treated with Sodium Fluoride] results in decreased expression of TNFRSF11B mRNA (PMID 17190191)
- sodium arsenite affects the reaction [Sodium Fluoride results in increased expression of TNFSF11 protein] (PMID 36456742)
- Quercetin inhibits the reaction [Sodium Fluoride results in increased expression of TP53 mRNA] (PMID 39613240)
- sodium arsenite affects the reaction [Sodium Fluoride results in increased expression of TRAF6 mRNA] (PMID 36456742)
- sodium arsenite affects the reaction [Sodium Fluoride results in increased expression of TRAF6 protein] (PMID 36456742)
- sodium arsenite inhibits the reaction [Sodium Fluoride results in increased expression of TRAF6 mRNA] (PMID 36456742)
- protocatechuic acid methyl ester inhibits the reaction [Sodium Fluoride results in increased expression of VIM mRNA] (PMID 29758312)
- Sodium Fluoride inhibits the reaction [Gentamicins results in increased expression of VIM protein] (PMID 26779593)
- Acetylcysteine inhibits the reaction [Sodium Fluoride results in increased splicing of XBP1 mRNA] (PMID 30633982)

Effects on cell and tissue processes:
- cis-vaccenic acid inhibits the reaction [Protons inhibits the reaction [Sodium Fluoride results in increased activation of adenylate cyclase activity]], in Brain, Subcellular Fractions (PMID 6094742)
- CRH protein inhibits the reaction [Sodium Fluoride results in increased activation of adenylate cyclase activity], in Testis, Leydig Cells, Cells, Cultured (PMID 2153673)
- diphenyleneiodonium inhibits the reaction [Glucose promotes the reaction [Sodium Fluoride results in increased activation of adenylate cyclase activity]], in Embryo, Mammalian, Aorta, Thoracic, Muscle, Smooth, Vascular, Cell Line (PMID 18441196)
- Glucose promotes the reaction [Sodium Fluoride results in increased activation of adenylate cyclase activity], in Embryo, Mammalian, Aorta, Thoracic, Muscle, Smooth, Vascular, Cell Line (PMID 18441196)
- Lithium Carbonate inhibits the reaction [[Sodium Fluoride co-treated with Guanylyl Imidodiphosphate] results in increased activation of adenylate cyclase activity], in Cerebral Cortex, Cell Membrane (PMID 1653373)
- Lithium Carbonate inhibits the reaction [Sodium Fluoride results in increased activation of adenylate cyclase activity], in Cerebral Cortex, Cell Membrane (PMID 1653373)
- Phosphatidylcholines inhibits the reaction [Protons inhibits the reaction [Sodium Fluoride results in increased activation of adenylate cyclase activity]], in Brain, Subcellular Fractions (PMID 6094742)
- Protons inhibits the reaction [Sodium Fluoride results in increased activation of adenylate cyclase activity], in Brain, Subcellular Fractions (PMID 6094742)
- [Sodium Fluoride co-treated with Guanylyl Imidodiphosphate] results in increased activation of adenylate cyclase activity, in Cerebral Cortex, Cell Membrane (PMID 1653373)
- Sodium Fluoride results in increased activation of adenylate cyclase activity, in Testis, Leydig Cells, Cells, Cultured (PMID 2153673)
- Sodium Fluoride results in increased activation of adenylate cyclase activity, in Cerebral Cortex, Cell Membrane (PMID 1653373)
- Sodium Fluoride results in increased activation of adenylate cyclase activity, in Brain, Subcellular Fractions (PMID 6094742)
- Sodium Fluoride results in increased activation of adenylate cyclase activity, in Embryo, Mammalian, Aorta, Thoracic, Muscle, Smooth, Vascular, Cell Line (PMID 18441196)
- Tetradecanoylphorbol Acetate inhibits the reaction [Sodium Fluoride results in increased activation of adenylate cyclase activity], in Testis, Leydig Cells, Cells, Cultured (PMID 2153673)
- Peroxynitrous Acid promotes the reaction [Sodium Fluoride results in increased adenylate cyclase-activating G protein-coupled receptor signaling pathway], in Aorta, Thoracic, Muscle, Smooth, Vascular, Cells, Cultured (PMID 18055527)
- S-Nitroso-N-Acetylpenicillamine promotes the reaction [Sodium Fluoride results in increased adenylate cyclase-activating G protein-coupled receptor signaling pathway], in Embryo, Mammalian, Muscle, Smooth, Vascular, Cell Line (PMID 16962941)
- Sodium Fluoride results in increased adenylate cyclase-activating G protein-coupled receptor signaling pathway, in Embryo, Mammalian, Muscle, Smooth, Vascular, Cell Line (PMID 16962941)
